Gria3: innate immunity interactions
Curated in InnateDB. Organism: Mus musculus.

Cleavage reaction involving GZMB and Gria3 (protein cleavage; GZMB as enzyme, Gria3 as enzyme target). protease assay, PMID 11160179
Gria3 interacts with Sqstm1 (physical association). coimmunoprecipitation, brain, PMID 19004011; affinity chromatography technology, PMID 19004011
SQSTM1 interacts with Gria3 (physical association). anti tag coimmunoprecipitation, epithelial cell, embryonic kidney cell line, PMID 19004011